One subsystem of Lesiczka2024 - Genome-scale Metabolic Model Midichloria mitochondrii (BioModels MODEL2404170001), a genome-scale metabolic model of Candidatus Midichloria mitochondrii: 28 reactions and 16 genes.
The model assigns no subsystems; reactions are grouped by the KEGG pathway of their KEGG reaction, so a group may be only a fragment of its pathway.

1. Adenosine deaminase, EC 3.5.4.4
   Adenosine + H2O + H+ → Inosine + Ammonium  (cytosol)
   Genes: Ir9_Mm_00694

2. Adenylate kinase, EC 2.7.4.3
   AMP + ATP ⇌ 2 ADP  (cytosol)
   Genes: Ir9_Mm_00782

3. Adenosine kinase, EC 2.7.1.20, 2.7.1.74
   Adenosine + ATP → ADP + AMP + H+  (cytosol)
   Genes: Ir9_Mm_00782

4. Adenylosuccinate synthase, EC 6.3.4.4
   L-Aspartate + GTP + IMP → N6-(1,2-Dicarboxyethyl)-AMP + GDP + 2 H+ + Phosphate  (cytosol)

5. Adenylsuccinate lyase, EC 4.3.2.2
   N6-(1,2-Dicarboxyethyl)-AMP ⇌ AMP + Fumarate  (cytosol)

6. Deoxyadenosine deaminase, EC 3.5.4.4
   Deoxyadenosine + H2O + H+ → Deoxyinosine + Ammonium  (cytosol)
   Genes: Ir9_Mm_00694

7. Purine-nucleoside phosphorylase (Deoxyinosine), EC 2.4.2.1, 2.4.2.4
   Deoxyinosine + Phosphate ⇌ 2-Deoxy-D-ribose 1-phosphate + Hypoxanthine  (cytosol)

8. Purine-nucleoside phosphorylase (Deoxyadenosine), EC 2.4.2.1
   Deoxyadenosine + Phosphate ⇌ 2-Deoxy-D-ribose 1-phosphate + Adenine  (cytosol)

9. Deoxyadenylate kinase, EC 2.7.4.11, 2.7.4.13, 2.7.4.3
   ATP + DAMP ⇌ ADP + DADP  (cytosol)
   Genes: Ir9_Mm_00782

10. Nucleoside-diphosphate kinase (ATP:dADP), EC 2.7.4.6
   ATP + DADP ⇌ ADP + DATP  (cytosol)
   Genes: Ir9_Mm_00102

11. Deoxyguanylate kinase (dGMP:ATP), EC 2.7.4.12, 2.7.4.13, 2.7.4.8
   ATP + DGMP ⇌ ADP + DGDP  (cytosol)
   Genes: Ir9_Mm_01078

12. Nucleoside-diphosphate kinase (ATP:dGDP), EC 2.7.4.6
   ATP + DGDP ⇌ ADP + DGTP  (cytosol)
   Genes: Ir9_Mm_00102

13. Nucleoside triphosphate tripolyhydrolase, EC 3.1.5.1
   DGTP + H2O → Deoxyguanosine + Inorganic triphosphate  (cytosol)
   Genes: Ir9_Mm_00583

14. Guanylate kinase (GMP:ATP), EC 2.7.4.8
   ATP + GMP ⇌ ADP + GDP  (cytosol)
   Genes: Ir9_Mm_01078

15. GTP diphosphokinase, EC 2.7.6.5
   ATP + GTP → AMP + Guanosine 3'-diphosphate 5'-triphosphate + H+  (cytosol)
   Genes: Ir9_Mm_00532

16. ATP:GTP 3'-diphosphotransferase, EC 2.7.6.5
   ATP + GTP → AMP + Guanosine 3'-diphosphate 5'-triphosphate + H+  (cytosol)
   Genes: Ir9_Mm_00532

17. Nucleoside-diphosphate kinase (ATP:GDP), EC 2.7.4.6
   ATP + GDP ⇌ ADP + GTP  (cytosol)
   Genes: Ir9_Mm_00102

18. Nucleoside-diphosphate kinase (ATP dIDP), EC 2.7.4.6
   ATP + DIDP; 2'-deoxyinosine-5'-diphosphate(3-) ⇌ ADP + DITP(4-)  (cytosol)
   Genes: Ir9_Mm_00102

19. Nucleoside diphosphate kinase  ATPIDP, EC 2.7.4.6
   ATP + IDP ⇌ ADP + ITP  (cytosol)
   Genes: Ir9_Mm_00102

20. 5'-nucleotidase (dGMP), EC 3.1.3.5, 3.1.3.89
   DGMP + H2O → Deoxyguanosine + Phosphate  (cytosol)

21. Nucleoside-triphosphatase (ATP), EC 3.6.1.15, 3.6.1.3, 3.6.1.5, 3.6.1.8, 3.6.3.1, 3.6.3.10, 3.6.3.11, 3.6.3.12, 3.6.3.14, 3.6.3.15, 3.6.3.16, 3.6.3.17, 3.6.3.18, 3.6.3.19, 3.6.3.2, 3.6.3.20, 3.6.3.21, 3.6.3.22, 3.6.3.23, 3.6.3.24, 3.6.3.25, 3.6.3.26, 3.6.3.27, 3.6.3.28, 3.6.3.29, 3.6.3.3, 3.6.3.30, 3.6.3.31, 3.6.3.32, 3.6.3.33, 3.6.3.34, 3.6.3.35, 3.6.3.36, 3.6.3.37, 3.6.3.38, 3.6.3.39, 3.6.3.4, 3.6.3.40, 3.6.3.41, 3.6.3.42, 3.6.3.43, 3.6.3.44, 3.6.3.46, 3.6.3.47, 3.6.3.48, 3.6.3.49, 3.6.3.5, 3.6.3.50, 3.6.3.51, 3.6.3.52, 3.6.3.53, 3.6.3.54, 3.6.3.6, 3.6.3.7, 3.6.3.8, 3.6.3.9, 3.6.4.1, 3.6.4.10, 3.6.4.11, 3.6.4.12, 3.6.4.13, 3.6.4.2, 3.6.4.3, 3.6.4.4, 3.6.4.5, 3.6.4.6, 3.6.4.7, 3.6.4.8, 3.6.4.9
   ATP + H2O → ADP + H+ + Phosphate  (cytosol)
   Genes: Ir9_Mm_01285

22. Nucleoside-triphosphatase (GTP), EC 3.6.1.15, 3.6.1.5, 3.6.5.1, 3.6.5.2, 3.6.5.3, 3.6.5.4, 3.6.5.5, 3.6.5.6
   GTP + H2O → GDP + H+ + Phosphate  (cytosol)
   Genes: Ir9_Mm_00152 or Ir9_Mm_00394 or (Ir9_Mm_00054 and Ir9_Mm_00393 and Ir9_Mm_00394)

23. PAPSSH, EC 3.6.2.2
   2 H+ + Adenosine 3',5'-bisphosphate + Sulfate ⇌ H2O + 3'-Phosphoadenylyl sulfate  (cytosol)

24. Guanosine-3',5'-bis(diphosphate) 3'-diphosphatase, EC 3.1.7.2
   H2O + Guanosine 3',5'-bis(diphosphate) → GDP + Diphosphate  (cytosol)
   Genes: Ir9_Mm_00490 or Ir9_Mm_00532

25. Pyruvate kinase, EC 2.7.1.40
   ADP + H+ + Phosphoenolpyruvate → ATP + Pyruvate  (cytosol)
   Genes: Ir9_Mm_00994

26. Ribonucleoside-diphosphate reductase (ADP), EC 1.17.4.1
   ADP + Reduced thioredoxin → DADP + H2O + Oxidized thioredoxin  (cytosol)
   Genes: Ir9_Mm_00566 or Ir9_Mm_01274 or (Ir9_Mm_00566 and Ir9_Mm_00907) or (Ir9_Mm_00566 and Ir9_Mm_00907 and Ir9_Mm_01274)

27. Ribonucleoside-diphosphate reductase (GDP), EC 1.17.4.1
   GDP + Reduced thioredoxin → DGDP + H2O + Oxidized thioredoxin  (cytosol)
   Genes: Ir9_Mm_00566 or Ir9_Mm_01274 or (Ir9_Mm_00566 and Ir9_Mm_00907) or (Ir9_Mm_00566 and Ir9_Mm_00907 and Ir9_Mm_01274)

28. Sulfate adenylyltransferase, EC 2.7.7.4
   ATP + H+ + Sulfate → Adenosine 5'-phosphosulfate + Diphosphate  (cytosol)

Subsystem: Purine metabolism